Isopentenyl diphosphate biosynthesis via DXP pathway in Photobacterium profundum (strain SS9)

Class: Isoprenoid biosynthesis

Sub-pathway: isopentenyl diphosphate from 1-deoxy-D-xylulose 5-phosphate
Step 1 of 6: 1-deoxy-D-xylulose 5-phosphate reductoisomerase, gene dxr (PBPRA2962), UniProt Q6LN30, EC 1.1.1.267
  1-deoxy-D-xylulose 5-phosphate + NADPH + H(+) => 2-C-methyl-D-erythritol 4-phosphate + NADP(+) [RHEA:13717]
  Cofactors: Mg(2+), Mn(2+)
  Function: Catalyzes the NADPH-dependent rearrangement and reduction of 1-deoxy-D-xylulose-5-phosphate (DXP) to 2-C-methyl-D-erythritol 4-phosphate (MEP).
  Evidence for the pathway: by sequence model
Step 2 of 6: 2-C-methyl-D-erythritol 4-phosphate cytidylyltransferase, gene ispD (PBPRA3077), UniProt Q6LMT3, EC 2.7.7.60
  2-C-methyl-D-erythritol 4-phosphate + CTP + H(+) = 4-CDP-2-C-methyl-D-erythritol + diphosphate [RHEA:13429]
  Evidence for the pathway: by sequence model
Step 3 of 6: 4-diphosphocytidyl-2-C-methyl-D-erythritol kinase, gene ispE (PBPRA2848), UniProt Q6LNB1, EC 2.7.1.148
  4-CDP-2-C-methyl-D-erythritol + ATP = 4-CDP-2-C-methyl-D-erythritol 2-phosphate + ADP + H(+) [RHEA:18437]
  Evidence for the pathway: by sequence model
Step 4 of 6: 2-C-methyl-D-erythritol 2,4-cyclodiphosphate synthase, gene ispF (PBPRA3076), UniProt Q6LMT4, EC 4.6.1.12
  4-CDP-2-C-methyl-D-erythritol 2-phosphate = 2-C-methyl-D-erythritol 2,4-cyclic diphosphate + CMP [RHEA:23864]
  Cofactors: a divalent metal cation
  Evidence for the pathway: by sequence model
Step 5 of 6: 4-hydroxy-3-methylbut-2-en-1-yl diphosphate synthase (flavodoxin), gene ispG (PBPRA0763), UniProt Q6LU49, EC 1.17.7.3
  (2E)-4-hydroxy-3-methylbut-2-enyl diphosphate + oxidized [flavodoxin] + H2O + 2 H(+) = 2-C-methyl-D-erythritol 2,4-cyclic diphosphate + reduced [flavodoxin] [RHEA:43604]
  Cofactors: [4Fe-4S] cluster
  Function: Converts 2C-methyl-D-erythritol 2,4-cyclodiphosphate (ME-2,4cPP) into 1-hydroxy-2-methyl-2-(E)-butenyl 4-diphosphate.
  Evidence for the pathway: by sequence model
Step 6 of 6: 4-hydroxy-3-methylbut-2-enyl diphosphate reductase, gene ispH (PBPRA0594), UniProt Q6LUK8, EC 1.17.7.4
  isopentenyl diphosphate + 2 oxidized [2Fe-2S]-[ferredoxin] + H2O = (2E)-4-hydroxy-3-methylbut-2-enyl diphosphate + 2 reduced [2Fe-2S]-[ferredoxin] + 2 H(+) [RHEA:24488]
  dimethylallyl diphosphate + 2 oxidized [2Fe-2S]-[ferredoxin] + H2O = (2E)-4-hydroxy-3-methylbut-2-enyl diphosphate + 2 reduced [2Fe-2S]-[ferredoxin] + 2 H(+) [RHEA:24825]
  Cofactors: [4Fe-4S] cluster
  Evidence for the pathway: by sequence model
